Automatic matches of the figure's words to Homo sapiens gene names (unchecked): GSK3B, CTNNB1, APC, IL6
Automatic matches of the figure's words to Mus musculus gene names (unchecked): Ctnnb1, Apc, Il6, Stat3

Caption: Schematic representations of emerging small molecule inhibitors of Wnt signaling pathway and STAT3 signaling pathway. This figure was generated by biorender. Wnt, Wingless and Int-1; TCF/LEF, T-cell factor/lymphoid enhancer-binding factor; GSK-3β, glycogen synthase kinase-3 beta; APC, Adenomatous Polyposis Coli; LRP, lipoprotein receptor-related protein; JAK, Janus Kinase.
Paper: Small Molecule Inhibitors for Hepatocellular Carcinoma: Advances and Challenges. Monica A. Kamal, et al. Molecules. 2022 Sep;27(17):5537. PMC9457820, F6
Pathway figure: Small Molecule Inhibitors for Hepatocellular Carcinoma: Advances and Challenges
